Dimethylaniline monooxygenase [N-oxide-forming] 4 (gene FMO4, UniProt P31512, HMDBP00165, locus 1q24.3); also called Dimethylaniline oxidase 4, FMO 4, Hepatic flavin-containing monooxygenase 4

Organism: Homo sapiens
EC: 1.14.13.-
Location: Endoplasmic reticulum membrane; Microsome membrane
General function: Involved in flavin-containing monooxygenase activity
Specific function: This protein is involved in the oxidative metabolism of a variety of xenobiotics such as drugs and pesticides.
Domains: FMO-like (PF00743)

Reactions:
reaction R05623 (experimental data)
reaction R08266 (experimental data)

Pathways:
Drug metabolism - cytochrome P450 (map00982)

Associated metabolites:
FAD; NADP; NADPH; N,N-Dimethylaniline; Dimethylaniline-N-oxide; Oxygen; Water; Trimethylamine; Hydrogen Ion; Trimethylamine N-oxide; Tamoxifen; Tamoxifen N-oxide

Gene Ontology:
Biological process: xenobiotic metabolic process
Cellular component: integral to membrane; intracellular membrane-bounded organelle; intrinsic to endoplasmic reticulum membrane
Component: intrinsic to membrane; intrinsic to organelle membrane; intrinsic to endoplasmic reticulum membrane; cell part; membrane part
Function: nucleotide binding; oxidoreductase activity, acting on paired donors, with incorporation or reduction of molecular oxygen, nadh or nadph as one donor, and incorporation of one atom of oxygen; binding; catalytic activity; nucleoside binding; purine nucleoside binding; adenyl nucleotide binding; oxidoreductase activity; fad or fadh2 binding; flavin-containing monooxygenase activity; monooxygenase activity; nadp or nadph binding
Molecular function: N,N-dimethylaniline monooxygenase activity; NADP binding; flavin adenine dinucleotide binding
Process: oxidation reduction; metabolic process

References:
PMID 15489334, PMID 16710414, PMID 12527699, PMID 1417778